Reaction: 4,4-dimethyl-5alpha-cholesta-8,24-dien-3beta-ol (MNXM37116) + NADP(+) (MNXM5) = ADP (MNXM40333) + 4,4-dimethyl-5alpha-cholesta-8,14,24-trien-3beta-ol (MNXM726167) + NADPH (MNXM738702)
Not balanced or not checked.
Compounds:
- 4,4-dimethyl-5alpha-cholesta-8,24-dien-3beta-ol (MNXM37116; chebi:18364), C29H48O, charge 0, SMILES CC(C)=CCC[C@@H](C)[C@H]1CC[C@H]2C3=C(CC[C@]12C)[C@@]1(C)CC[C@H](O)C(C)(C)[C@@H]1CC3
- NADP(+) (MNXM5; chebi:58349), C21H25N7O17P3, charge -3, SMILES NC(=O)C1=CC=C[N+]([C@@H]2O[C@H](COP(=O)([O-])OP(=O)([O-])OC[C@H]3O[C@@H](N4C=NC5=C4N=CN=C5N)[C@H](OP(=O)([O-])[O-])[C@@H]3O)[C@@H](O)[C@H]2O)=C1
- ADP (MNXM40333; chebi:456216), C10H12N5O10P2, charge -3, SMILES NC1=NC=NC2=C1N=CN2[C@@H]1O[C@H](COP(=O)([O-])OP(=O)([O-])[O-])[C@@H](O)[C@H]1O
- 4,4-dimethyl-5alpha-cholesta-8,14,24-trien-3beta-ol (MNXM726167; chebi:17813), C29H46O, charge 0, SMILES CC(C)=CCC[C@@H](C)[C@H]1CC=C2C3=C(CC[C@@]21C)[C@@]1(C)CC[C@H](O)C(C)(C)[C@@H]1CC3
- NADPH (MNXM738702; chebi:57783), C21H26N7O17P3, charge -4, SMILES NC(=O)C1=CN([C@@H]2O[C@H](COP(=O)([O-])OP(=O)([O-])OC[C@H]3O[C@@H](N4C=NC5=C4N=CN=C5N)[C@H](OP(=O)([O-])[O-])[C@@H]3O)[C@@H](O)[C@H]2O)C=CC1

The same reaction in each source database:
- ModelSEED: NADP + 14-Demethyllanosterol = NADPH + ADP + 4,4-Dimethyl-5alpha-cholesta-8,14,24-trien-3beta-ol

Names: 4,4-dimethyl-5a-cholesta-8,24-dien-3b-ol:NADP+ D14-oxidoreductase; R05639_c; Delta(14)-sterol reductase
EC numbers: 1.3.1.70 (Delta(14)-sterol reductase)
Source identifiers: ModelSEED rxn31709
MetaNetX MNXR180015
